Regulation of nuclear SMAD2/3 signaling
Signed pathway graph from NCI-PID. Organism: Homo sapiens.

AP1 activates transcription of (+) SMAD7
CEBPB promotes (+) negative regulation of cell growth (process)
Cbp/p300/MSG1 activates or gives rise to (+) SMAD2/SMAD2/SMAD4; SMAD3/SMAD4
Cbp/p300/PIAS3 activates or gives rise to (+) SMAD2/SMAD2/SMAD4; SMAD3/SMAD4
Cbp/p300/SNIP1 inhibits (-) SMAD2/SMAD2/SMAD4; SMAD3/SMAD4
KAT2B activates or gives rise to (+) SMAD2/SMAD2/SMAD4; SMAD3/SMAD4
MSG1/HSC70 inhibits (-) SMAD3/SMAD4; SMAD2/SMAD2/SMAD4
SKI/SIN3/HDAC complex/NCoR1 inhibits (-) SMAD2/SMAD2/SMAD4; SMAD3/SMAD4
SMAD2-3/SMAD4/SP1 is a complex of SP1, SMAD2-3/SMAD4
SMAD2-3/SMAD4/SP1 activates transcription of (+) SMAD7
AKT1 activates or gives rise to (+) FOXO1-3a-4
SMAD2-3/SMAD4/FOXO1-3a-4 is a complex of FOXG1, FOXO1-3a-4, SMAD2-3/SMAD4
SMAD2-3/SMAD4/FOXO1-3a-4 activates transcription of (+) CDKN1A
SMAD2-3/SMAD4/FOXO1-3a-4/CEBPB is a complex of CEBPB, SMAD2-3/SMAD4/FOXO1-3a-4
SMAD2-3/SMAD4/FOXO1-3a-4/CEBPB activates transcription of (+) CDKN2B
SMAD2-3/SMAD4/FOXO1-3a-4/FOXG1 is a complex of FOXG1, FOXO1-3a-4, SMAD2-3/SMAD4
SMAD2-3/SMAD4/FOXO1-3a-4/FOXG1 represses transcription of (-) CDKN1A
CDK2-4 activates or gives rise to (+) SMAD3/SMAD4
CREB1 activates transcription of (+) IgA1
Cbp/p300 activates or gives rise to (+) SMAD3/SMAD4
GCN5 activates or gives rise to (+) SMAD3/SMAD4
SMAD2-3/SMAD4/ARC105 is a complex of MED15, SMAD2-3/SMAD4
MYC/MIZ-1 represses transcription of (-) CDKN2B
PIASy/HDAC complex inhibits (-) SMAD3/SMAD4
SMAD3/SMAD4 activates or gives rise to (+) SMAD3/SMAD4
SMAD3/SMAD4 activates transcription of (+) SERPINE1
SMAD3/SMAD4 promotes (+) degradation (process)
SMAD3/SMAD4 represses transcription of (-) GSC; CDKN2B
SMAD3/SMAD4/SP1 is a complex of SP1, SMAD3/SMAD4
SMAD3/SMAD4/SP1 activates transcription of (+) CDKN1A; COL1A2
SMAD3/SMAD4/Max is a complex of MAX, SMAD3/SMAD4
SMAD3/SMAD4/Max represses transcription of (-) SERPINE1
SMAD3/SMAD4/AR is a complex of AR, SMAD3/SMAD4
SMAD3/SMAD4/DLX1 is a complex of DLX1, SMAD3/SMAD4
SMAD3/SMAD4/IRF7 is a complex of IRF7, SMAD3/SMAD4
SMAD3/SMAD4/IRF7 activates transcription of (+) IFNB1
SMAD3/SMAD4/AP1 is a complex of AP1, SMAD3/SMAD4
SMAD3/SMAD4/AP1 activates transcription of (+) JUN
SMAD3/SMAD4/ER alpha is a complex of ESR1, SMAD3/SMAD4
SMAD3/SMAD4/ER alpha represses transcription of (-) COL1A2
SMAD3/SMAD4/HNF4 is a complex of HNF4A, SMAD3/SMAD4
SMAD3/SMAD4/ATF2 is a complex of SMAD3/SMAD4, ATF2
SMAD3/SMAD4/MEF2C is a complex of MEF2C/TIF2, SMAD3/SMAD4
SMAD3/SMAD4/MEF2C suppresses (-) muscle cell differentiation (process)
NCOA2 is released or formed from MEF2C/TIF2, SMAD3/SMAD4
SMAD3/SMAD4/MYOD is a complex of MYOD/TCF3, SMAD3/SMAD4
SMAD3/SMAD4/MYOD suppresses (-) muscle cell differentiation (process)
TCF3 is released or formed from MYOD/TCF3, SMAD3/SMAD4
SMAD3/SMAD4/GR is a complex of SMAD3/SMAD4, NR3C1
SMAD3/SMAD4/GR represses transcription of (-) SERPINE1
SMAD3/SMAD4/GATA3 is a complex of GATA3, SMAD3/SMAD4
SMAD3/SMAD4/GATA3 activates transcription of (+) IL5; IL10
SMAD3/SMAD4/RUNX1-3/PEBPB2 is a complex of SMAD3/SMAD4, RUNX1-3/PEBPB2
SMAD3/SMAD4/RUNX1-3/PEBPB2 activates transcription of (+) IgA1
SMAD3/SMAD4/RUNX2 is a complex of RUNX2, SMAD3/SMAD4
SMAD3/SMAD4/RUNX2 suppresses (-) mesenchymal cell differentiation (process)
SKIL promotes (+) degradation (process)
SMAD3/E2F4-5/DP1/p107/SMAD4 promotes (+) negative regulation of cell growth (process)
SMAD3/SMAD4/ATF3 promotes (+) negative regulation of cell growth (process)
SMAD3/SMAD4/SP1-3 activates transcription of (+) ITGB5
SMAD3/SMAD4/TFE3 is a complex of TFE3, SMAD3/SMAD4
SMAD3/SMAD4/TFE3 activates transcription of (+) SMAD7; SERPINE1; LAMC1
SERPINE1 suppresses (-) endothelial cell migration (process)
TGIF/SIN3/HDAC complex/CtBP inhibits (-) SMAD2/SMAD2/SMAD4
SMAD2/SMAD2/SMAD4 activates or gives rise to (+) SMAD2/SMAD2/SMAD4
SMAD2/SMAD2/SMAD4/SnoN/SIN3/HDAC complex/NCoR1 is a complex of SnoN/SIN3/HDAC complex/NCoR1, SMAD2/SMAD2/SMAD4
SMAD2/SMAD2/SMAD4/FOXH1 is a complex of FOXH1, SMAD2/SMAD2/SMAD4
SMAD2/SMAD2/SMAD4/FOXH1 activates transcription of (+) GSC
SMAD2/SMAD2/SMAD4/FOXH1/NKX2-5 is a complex of NKX2-5, SMAD2/SMAD2/SMAD4/FOXH1
SMAD2/SMAD2/SMAD4/FOXH1/NKX2-5 activates transcription of (+) MEF2C
MEF2C promotes (+) heart looping (process)
TGIF2/HDAC complex/SMAD3/SMAD4 is a complex of SMAD3/SMAD4, TGIF2/HDAC complex
SMAD3/SMAD4/VDR is a complex of Cbp/p300/Src-1, VDR, SMAD3/SMAD4
SMAD2-3/SMAD4/SP1/MIZ-1 is a complex of ZBTB17, SMAD2-3/SMAD4/SP1
SMAD2-3/SMAD4/SP1/MIZ-1 activates transcription of (+) CDKN2B
SMAD2/SMAD2/SMAD4/FOXH1/SMIF is a complex of p300, SMIF, SMAD2/SMAD2/SMAD4/FOXH1

Genes (51): AKT1, AR, ATF2, ATF3, CDKN1A, CDKN2B, CEBPB, COL1A2, CREB1, DCP1A, DLX1, EP300, ESR1, FOXG1, FOXH1, GATA3, GSC, HNF4A, IFNB1, IGHA1, IL10, IL5, IRF7, ITGB5, JUN, KAT2A, KAT2B, LAMC1, MAX, MED15, MEF2C, MYC, NCOA2, NKX2-5, NR3C1, PIAS3, RUNX2, SERPINE1, SKI, SKIL, SMAD2, SMAD3, SMAD4, SMAD7, SNIP1, SP1, TCF3, TFE3, TGIF2, VDR, ZBTB17